Reaction: H2O + Carbobenzoxy-Gly-Phe <-> Phenylalanine + Carbobenzoxy-Gly (SABIO-RK)
MetaNetX Reaction: MNXR130657

Bos taurus: carboxypeptidase A (EC 3.4.17.1).
  - Carbobenzoxy-Gly-Phe + H2O => Phenylalanine + Carbobenzoxy-Gly; rate law Michaelis-Menten; pH 7.5, 25 °C; Km(Carbobenzoxy-Gly-Phe) 0.001093 ± 0.000154 M, kcat/Km(Carbobenzoxy-Gly-Phe) 3.8e+04 M^-1 s^-1, kcat 41.7 ± 2.8 s^-1
Helicoverpa armigera: carboxypeptidase A (EC 3.4.17.1).
  - H2O + Carbobenzoxy-Gly-Phe => Phenylalanine + Carbobenzoxy-Gly; rate law Michaelis-Menten; recombinant; pH 8, 25 °C; kcat 35.6 ± 1.8 s^-1, kcat/Km(Carbobenzoxy-Gly-Phe) 1.095e+05 M^-1 s^-1, Km(Carbobenzoxy-Gly-Phe) 0.000328 ± 4e-05 M
Homo sapiens: carboxypeptidase A2 (EC 3.4.17.15).
  - H2O + Carbobenzoxy-Gly-Phe => Carbobenzoxy-Gly + Phenylalanine; rate law Michaelis-Menten; recombinant; pH 7.5, 25 °C; kcat 16.1 ± 1.3 s^-1, kcat/Km(Carbobenzoxy-Gly-Phe) 0.7 M^-1 s^-1, Km(Carbobenzoxy-Gly-Phe) 0.00227 ± 0.0002 M
  - H2O + Carbobenzoxy-Gly-Phe => Carbobenzoxy-Gly + Phenylalanine; rate law Michaelis-Menten; recombinant; pH 8, 25 °C; Km(Carbobenzoxy-Gly-Phe) 0.00227 ± 0.0002 M, kcat 16.1 ± 1.3 s^-1, kcat/Km(Carbobenzoxy-Gly-Phe) 7000 M^-1 s^-1
Rattus norvegicus: carboxypeptidase A (EC 3.4.17.1).
  - H2O + Carbobenzoxy-Gly-Phe => Phenylalanine + Carbobenzoxy-Gly; rate law Michaelis-Menten; pH 7.5, 25 °C; Km(Carbobenzoxy-Gly-Phe) 4.49e-05 ± 2.6e-06 M, kcat/Km(Carbobenzoxy-Gly-Phe) 5e+05 M^-1 s^-1, kcat 22.4 ± 0.4 s^-1
Rattus norvegicus: carboxypeptidase A2 (EC 3.4.17.15).
  - H2O + Carbobenzoxy-Gly-Phe => Carbobenzoxy-Gly + Phenylalanine; rate law Michaelis-Menten; pH 7.5, 25 °C; kcat 16.8 ± 1.3 s^-1, Km(Carbobenzoxy-Gly-Phe) 0.000985 ± 0.000134 M, kcat/Km(Carbobenzoxy-Gly-Phe) 1.7e+04 M^-1 s^-1
Also curated for: Bos taurus EC 3.4.17.1 carboxypeptidase A (PMID 3182871); Helicoverpa armigera EC 3.4.17.1 carboxypeptidase A (PMID 12846836); Rattus norvegicus EC 3.4.17.1 carboxypeptidase A (PMID 3182871); Homo sapiens EC 3.4.17.15 carboxypeptidase A2 (PMID 12846836); Homo sapiens EC 3.4.17.15 carboxypeptidase A2 (PMID 9450539); Rattus norvegicus EC 3.4.17.15 carboxypeptidase A2 (PMID 3182871).